Candidate Homo sapiens genes, from OCR of the figure and alias matching: CRP, SOCS3, IL1B

Caption: Correlation networks of main potential biomarkers in response to T2DM rats. Compared with the normal group, the red arrows represent the decrease of the contents of endogenous metabolites, while the green arrows represent the increase of the contents of endogenous metabolites.
Paper: Scutellariae Radix and Coptidis Rhizoma Improve Glucose and Lipid Metabolism in T2DM Rats via Regulation of the Metabolic Profiling and MAPK/PI3K/Akt Signaling Pathway. Xiang Cui, et al. Int J Mol Sci. 2018 Nov;19(11):3634. PMC6274950, F10
Pathway figure: Correlation networks of main potential biomarkers in response to T2DM rats
